Metabolomic map of Zellweger spectrum disorders reveals novel disease biomarkers
A metabolomic map of Zellweger spectrum disorders reveals novel disease biomarkers. Michael F. Wangler, et al. Genet Med. ;20(10):1274-1283. PMC7605708, F4

Figures generated using Cytoscape to delineate biochemical pathways (http://cytoscape.org). (a) Biochemical pathway showing metabolic perturbations in plasma from subjects diagnosed with PBD-ZSD and under 10 years of age at the time of sample collection. Red circles indicate biochemicals with positive z-scores (>2) and blue circles indicate biochemicals with negative z-scores (< − 2). The diameters of the circles indicate the magnitude of the z-score. Pink circles represent biochemicals with z-score of 1.5 ≤ z < 2.0 and light blue circles represent biochemicals with − 2.0 < z ≤ − 1.5. Black circles represent other biochemicals in the pathway detected in the samples but had z-scores of − 1.5 < z < 1.5. (b) Biochemical pathway showing metabolic perturbations in plasma from subjects diagnosed with PBD-ZSD and over 10 years of age at the time of sample collection. Red circles indicate biochemicals with positive z-scores (>2) and blue circles indicate biochemicals with negative z-scores (< − 2). The diameters of the circles indicate the magnitude of the z-score. Pink circles represent biochemicals with z-score of 1.5 ≤ z < 2.0 and light blue circles represent biochemicals with − 2.0 < z ≤ − 1.5. Black circles represent other biochemicals in the pathway detected in the samples but had z-scores of − 1.5 < z < 1.5.
